RHEA:16901: diaminobutyrate acetyltransferase

Enzyme classification: EC 2.3.1.178, diaminobutyrate acetyltransferase
Equation: L-2,4-diaminobutanoate + acetyl-CoA = (2S)-4-acetamido-2-aminobutanoate + CoA + H(+)
Left side:
- L-2,4-diaminobutanoate [L-2,4-diazaniumylbutyrate]: CHEBI:58761; formula C4H11N2O2, charge 1; SMILES [NH3+]CC[C@H]([NH3+])C(=O)[O-]
- acetyl-CoA [acetyl-CoA(4−)]: CHEBI:57288; formula C23H34N7O17P3S, charge -4; SMILES CC(=O)SCCNC(=O)CCNC(=O)[C@H](O)C(C)(C)COP(=O)([O-])OP(=O)([O-])OC[C@H]1O[C@@H](n2cnc3c(N)ncnc32)[C@H](O)[C@@H]1OP(=O)([O-])[O-]
Right side:
- (2S)-4-acetamido-2-aminobutanoate [N4-acetyl-L-2,4-diaminobutyric acid zwitterion]: CHEBI:58929; formula C6H12N2O3, charge 0; SMILES CC(=O)NCC[C@H]([NH3+])C(=O)[O-]
- CoA [coenzyme A(4−)]: CHEBI:57287; formula C21H32N7O16P3S, charge -4; SMILES CC(C)(COP(=O)([O-])OP(=O)([O-])OC[C@H]1O[C@@H](n2cnc3c(N)ncnc32)[C@H](O)[C@@H]1OP(=O)([O-])[O-])[C@@H](O)C(=O)NCCC(=O)NCCS
- H(+) [hydron]: CHEBI:15378; formula H, charge 1; SMILES [H+]
Reaction SMILES (left to right): [NH3+]CC[C@H]([NH3+])C(=O)[O-].CC(=O)SCCNC(=O)CCNC(=O)[C@H](O)C(C)(C)COP(=O)([O-])OP(=O)([O-])OC[C@H]1O[C@@H](N2C=NC3=C2N=CN=C3N)[C@H](O)[C@@H]1OP(=O)([O-])[O-]>>CC(=O)NCC[C@H]([NH3+])C(=O)[O-].CC(C)(COP(=O)([O-])OP(=O)([O-])OC[C@H]1O[C@@H](N2C=NC3=C2N=CN=C3N)[C@H](O)[C@@H]1OP(=O)([O-])[O-])[C@@H](O)C(=O)NCCC(=O)NCCS.[H+]
Status: approved, chemically balanced.
Gene Ontology function: GO:0033816 diaminobutyrate acetyltransferase activity
Cross-references: KEGG R06978; MetaCyc R102-RXN

Enzymes curated in Swiss-Prot (18 proteins, 18 organisms):
- Halomonas elongata (strain ATCC 33173 / DSM 2581 / NBRC 15536 / NCIMB 2198 / 1H9): ectA, L-2,4-diaminobutyric acid acetyltransferase (O52249; experimental; PMID:9864317)
- Methylotuvimicrobium alcaliphilum (strain DSM 19304 / NCIMB 14124 / VKM B-2133 / 20Z) (Methylomicrobium alcaliphilum): ectA, L-2,4-diaminobutyric acid acetyltransferase (Q4JQJ5; experimental; PMID:16283251)
- Bordetella bronchiseptica (strain ATCC BAA-588 / NCTC 13252 / RB50) (Alcaligenes bronchisepticus): ectA, L-2,4-diaminobutyric acid acetyltransferase (Q7WHI7)
- Bordetella parapertussis (strain 12822 / ATCC BAA-587 / NCTC 13253): ectA, L-2,4-diaminobutyric acid acetyltransferase (Q7W980)
- Chromohalobacter israelensis (strain ATCC BAA-138 / DSM 3043 / CIP 106854 / NCIMB 13768 / 1H11) (Chromohalobacter salexigens): ectA, L-2,4-diaminobutyric acid acetyltransferase (Q9ZEU8)
- Halalkalibacterium halodurans (strain ATCC BAA-125 / DSM 18197 / FERM 7344 / JCM 9153 / C-125) (Bacillus halodurans): ectA, L-2,4-diaminobutyric acid acetyltransferase (Q9KED3)
- Marinococcus halophilus: ectA, L-2,4-diaminobutyric acid acetyltransferase (O06059)
- Nocardia farcinica (strain IFM 10152): ectA, L-2,4-diaminobutyric acid acetyltransferase (Q5YW78)
- Oceanobacillus iheyensis (strain DSM 14371 / CIP 107618 / JCM 11309 / KCTC 3954 / HTE831): ectA, L-2,4-diaminobutyric acid acetyltransferase (Q8ESU9)
- Shouchella clausii (strain KSM-K16) (Alkalihalobacillus clausii): ectA, L-2,4-diaminobutyric acid acetyltransferase (Q5WL79)
- Sporosarcina pasteurii (Bacillus pasteurii): ectA, L-2,4-diaminobutyric acid acetyltransferase (Q9AP35)
- Streptomyces anulatus (Streptomyces chrysomallus): ectA, L-2,4-diaminobutyric acid acetyltransferase (Q6QUZ0)
- Streptomyces avermitilis (strain ATCC 31267 / DSM 46492 / JCM 5070 / NBRC 14893 / NCIMB 12804 / NRRL 8165 / MA-4680): ectA, L-2,4-diaminobutyric acid acetyltransferase (Q829L3)
- Streptomyces coelicolor (strain ATCC BAA-471 / A3(2) / M145): ectA, L-2,4-diaminobutyric acid acetyltransferase (Q93RW2)
- Vibrio cholerae serotype O1 (strain ATCC 39315 / El Tor Inaba N16961): ectA, L-2,4-diaminobutyric acid acetyltransferase (Q9KLC1)
- Vibrio parahaemolyticus serotype O3:K6 (strain RIMD 2210633): ectA, L-2,4-diaminobutyric acid acetyltransferase (Q87NZ6)
- Virgibacillus pantothenticus: ectA, L-2,4-diaminobutyric acid acetyltransferase (Q6PR33)
- Wolinella succinogenes (strain ATCC 29543 / DSM 1740 / CCUG 13145 / JCM 31913 / LMG 7466 / NCTC 11488 / FDC 602W) (Vibrio succinogenes): ectA, L-2,4-diaminobutyric acid acetyltransferase (Q7M9K3)

Literature: PMID:16212543, PMID:18410346, PMID:9141677, PMID:16283251, PMID:9864317
